TMEM59L
Organism: Homo sapiens
Protein name: Transmembrane protein 59-like

Ligands in cell-cell communication lists:
1. PTGFRN (Prostaglandin F2 receptor negative regulator): listed by Cellinker (via LIANA), NicheNet v2